Subunit: XIAP
Organism: Homo sapiens

Complexes listed under this subunit:
- CASP9, XIAP [PDB; PDB:1nw9]
- RIPK2 x2, XIAP [PDB; PDB:8aza]
- XIAP x2, TAB1 x2 [PDB; PDB:2pop]
- CASP3 x4, XIAP x2 [PDB; PDB:1i3o]
- HAX-1-XIAP complex: HAX1, XIAP [CORUM; PMID 20171186]
- XIAP x2, DIABLO x2 [PDB, hu.MAP2; PDB:1g73, PDB:1g3f]
- CASP7 x2, XIAP x2 [PDB, hu.MAP3; PDB:1i51, PDB:1kmc, PDB:1i4o]
- SIVA1-XIAP-TAK1 complex: SIVA1, MAP3K7, XIAP [CORUM; PMID 19584092]
- LATS1-HTRA2-BIRC4 complex: HTRA2, LATS1, XIAP [CORUM, Compleat; PMID 16007220]
- XIAP x4 [PDB; PDB:4kjv, PDB:4j48, PDB:3g76, PDB:4ic3, PDB:4mtz, PDB:4wvt, PDB:6gjw, PDB:3eyl]